KRTAP10-8
Organism: Homo sapiens
Identifier: P60410
Protein name: Keratin-associated protein 10-8

Regulation collected from pathway and interaction resources:
1. Binding partners, no direction known: ADAMTSL3 [HuRI, IntAct; PMID 25416956, 32296183]; ADAMTSL4 [HuRI, IntAct; PMID 25416956, 32296183]; ALDH3B1 [HuRI, InnateDB, IntAct; PMID 25416956, 32296183]; BEX2 [HuRI, IntAct; PMID 25416956, 32296183]; BMP7 [HuRI, InnateDB; PMID 25416956]; C11orf87 [HuRI, IntAct; PMID 25416956, 32296183]; CARHSP1 [HuRI, IntAct; PMID 25416956, 32296183]; CATSPER1 [HuRI, IntAct; PMID 25416956, 32296183]; CHIC2 [HuRI, IntAct; PMID 25416956, 32296183]; CHRD [HuRI, IntAct; PMID 25416956, 32296183]; CHRNG [HINT, HuRI, IntAct; PMID 25910212, 25416956, 29892012, 32296183]; CNNM3 [HuRI, IntAct; PMID 25416956, 32296183]; COL8A1 [HuRI, IntAct; PMID 25416956, 32296183]; CRCT1 [HuRI, IntAct; PMID 25416956, 32296183]; CREB5 [HuRI, IntAct; PMID 25416956, 32296183]; DDX6 [HuRI, IntAct; PMID 25416956, 32296183]; DHRS1 [HuRI, IntAct; PMID 25416956, 32296183]; DHX57 [HuRI, IntAct; PMID 25416956, 32296183]; DMRT3 [HuRI, IntAct; PMID 25416956, 32296183]; DOCK2 [HuRI, IntAct; PMID 25416956, 32296183]; FBXW5 [HuRI, IntAct; PMID 25416956, 32296183]; GLRX3 [HuRI, IntAct; PMID 25416956, 32296183]; HHEX [HuRI, IntAct; PMID 25416956, 32296183]; HOXA1 [HuRI, IntAct; PMID 25416956, 32296183]; HPCAL1 [HuRI, IntAct; PMID 25416956, 32296183]; HSD3B7 [HuRI, IntAct; PMID 25416956, 32296183]; IGSF8 [HuRI, IntAct; PMID 25416956, 32296183]; JOSD1 [HuRI, IntAct; PMID 25416956, 32296183]; KLHL38 [HuRI, IntAct; PMID 25416956, 32296183]; KRT20 [HuRI, IntAct; PMID 25416956, 32296183]
2. Binding partners, no direction known: KRTAP10-7 [HuRI, IntAct; PMID 25416956, 32296183]; KRTAP10-8 [HuRI, IntAct; PMID 25416956, 32296183]; KRTAP10-9 [HuRI, IntAct; PMID 25416956, 32296183]; KRTAP12-1 [HuRI, IntAct; PMID 25416956, 32296183]; KRTAP4-11 [HuRI, IntAct; PMID 25416956, 32296183]; KRTAP4-12 [HuRI, IntAct; PMID 25416956, 32296183]; KRTAP4-2 [HuRI, IntAct; PMID 25416956, 32296183]; KRTAP4-4 [HuRI, IntAct; PMID 32296183]; KRTAP5-6 [HuRI, IntAct; PMID 25416956, 32296183]; KRTAP5-9 [HuRI, IntAct; PMID 25416956, 32296183]; KRTAP9-2 [HuRI, IntAct; PMID 25416956, 32296183]; LCE1B [HuRI, IntAct; PMID 25416956, 29892012, 32296183]; LCE2A [HuRI, IntAct; PMID 25416956, 32296183]; LCE2D [HuRI, IntAct; PMID 25416956, 32296183]; LCE3C [HuRI, IntAct; PMID 25416956, 32296183]; LCE3E [HuRI, IntAct; PMID 25416956, 32296183]; LCE4A [HuRI, IntAct; PMID 25416956, 32296183]; MAPKBP1 [HuRI, IntAct; PMID 25416956, 32296183]; MXI1 [HuRI, IntAct; PMID 25416956, 32296183]; NAXD [HuRI, IntAct; PMID 25416956, 32296183]; NUFIP2 [HuRI, IntAct; PMID 25416956, 32296183]; OTX1 [HuRI, IntAct; PMID 25416956, 32296183]; PRKAB2 [HuRI, IntAct; PMID 25416956, 32296183]; PRPF31 [HINT, HuRI, IntAct; PMID 25910212, 25416956, 32296183]; PRR13 [HuRI, IntAct; PMID 25416956, 32296183]; PTPMT1 [HuRI, IntAct; PMID 25416956, 32296183]; SCNM1 [HuRI, IntAct; PMID 25416956, 32296183]; SLC23A1 [HuRI, IntAct; PMID 25416956, 29892012]; SLC6A20 [HuRI, IntAct; PMID 25416956, 32296183]; SMCP [HuRI, IntAct; PMID 25416956, 32296183]
3. Binding partners, no direction known: SPRY1 [HuRI, IntAct; PMID 25416956, 32296183]; STK16 [HuRI, IntAct; PMID 25416956, 32296183]; SUSD6 [HuRI, IntAct; PMID 25416956, 32296183]; THAP7 [HuRI, IntAct; PMID 25416956, 32296183]; TLE5 [HuRI, InnateDB; PMID 25416956]; UTP23 [HuRI, IntAct; PMID 25416956, 32296183]; UXT [HuRI, IntAct; PMID 25416956, 32296183]; VPS11 [HuRI, IntAct; PMID 25416956, 32296183]; WIF1 [HuRI, IntAct; PMID 25416956, 32296183]; ZBTB24 [HuRI, IntAct; PMID 25416956, 32296183]; ZNF124 [HuRI, IntAct; PMID 25416956, 32296183]; ZNF20 [HuRI, IntAct; PMID 25416956, 32296183]; ZNF417 [HuRI, IntAct; PMID 25416956, 32296183]; ZNF473 [HuRI, IntAct; PMID 25416956, 32296183]; ZNF572 [HuRI, IntAct; PMID 25416956, 32296183]; ZNF587 [HuRI, IntAct; PMID 25416956, 32296183]; ZSCAN21 [HuRI, IntAct; PMID 25416956, 32296183]

Intercellular roles and location: intracellular